Text mining of the figure suggests these Homo sapiens genes: GLA, HSPA5, PRKCSH, ERN1

Caption: A proposed model for the dual function of PRKCSH in ER protein quality control. Under resting conditions, PRKCSH functions as the noncatalytic beta subunit of glucosidase II, which catalyzes glucose trimming from newly synthesized glycoproteins and ensures secretion of properly folded glycoproteins and targeting improperly folded glycoproteins for degradation by the ERAD pathway. This is mediated by the interaction of PRKCSH with glucosidase II alpha subunit (GIIα) through the G2B domain and with mannose residues of glycoproteins through the MRH domain of PRKCSH. Under ER stress, PRKCSH dissociates from the GIIα subunit and subsequently associates with IRE1α through its internal E/P domain, which leads to autophosphorylation and oligomerization of IRE1α followed by RNase-mediated splicing of XBP1 and kinase domain-mediated phosphorylation of MAPKs, thereby selectively promoting activation of the IRE1α signaling branch. Findings from this study are shown on a yellow background, whereas the known function of PRKCSH is shown on a white background
Paper: PRKCSH contributes to tumorigenesis by selective boosting of IRE1 signaling pathway. Gu-Choul Shin, et al. Nat Commun. 2019;10:3185. PMC6639383, F9
Pathway figure: A proposed model for the dual function of PRKCSH in ER protein quality control
